AIF1
Organism: Homo sapiens
Identifier: P55008
Protein name: Allograft inflammatory factor 1

Regulation collected from pathway and interaction resources:
1. Signalling regulators without a cited paper, each inhibits AIF1: IFNA1, IL10 [Wang]
2. Signalling regulators without a cited paper, each activates AIF1: TP73 [Wang]

Intercellular roles and location: intracellular